Acetylcholinesterase (AchE) Inhibition leads to Decrease, Population growth rate
Key event relationship 2016, AOP-Wiki
Upstream event: Acetylcholinesterase (AchE) Inhibition
Downstream event: Decrease, Population growth rate

Part of:
- Acetylcholinesterase inhibition leading to acute mortality (AOP 16)

Description:
- AChE inhibition at the individual level may lead to a declining population trajectory.

Biological plausibility:
- Wildlife studies including fish and birds have shown that exposure to AchE inhibitors can lead to physiological changes and behavioral alterations, which can make individuals more vulnerable to prey. It is biologically plausible that decreased survival and reproduction could decrease the population trajectory, if the scale of the changes were significant.

Empirical evidence:
Invertebrates
-
Study of fourth instar Ailanthus silkworm exposed to malathion for 5 days found increased mortality, decreased AChE, and increases in Acetylcholine as compared to controls. Most moths did not emerge and those that emerged did not oviposit (Pant, 1983).
-
Studies using earthworms (Lumbricus terrestris) found a significant increase in AChE inhibition and concurrent mortality after exposure methiocarb, and a significant reduction in the reproduction rate of adults after 4 weeks of exposure to concentrations recommended for use by the OECD in agricultural pest control (Calisi 2011).
Fish
-
In a pond study of bluegill and largemouth bass, chlorpyrifos treatment resulted in cumulative mortalities ranging from 46-55%. The authors presented data where the fish, especially the bluegill, fed heavily on the invertebrates in the first 7 days of the study thereby compounding the exposure that in the laboratory would be only via water (Macek 1972).
-
Brain AChE activity was significantly (10-89%) inhibited in fathead minnows exposed to varying concentrations of Dursban. Increased sensitivity was observed in second generation fish (Pimephales promelas) exposed after hatch to chlorpyrifos (Jarvinen et al., 1983). Biomass of the second generation fish recruitable to the population was estimated using a model that assumed a normal distribution for the population and used total egg production, hatchability, survival, and fish weight as input variables. The model estimated a significant reduction in the recruitment population (Jarvinen et al., 1983).
-
In a study of Japanese medaka exposed to acute and subacute levels of chlorpyrifos, brain reduced swimming speed and reduced AChE activity were correlated. The fish exhibited behavioral alterations, including decreased swimming speed and hypoactivity in the acute test, and social group hyperactivity and long time schooling in the subacute test. These findings may indicate a subacute effect of chlorpyrifos on social behavior, which can pose a risk at the population level (Khalil 2013).
-
Rainbow trout exposed to diazinon at sub-lethal (0.1 and 0.2 mg/L) concentrations showed significantly reduced plasma AChE activity. Effects of AchE inhibition included the following behavioral alterations, which could lead to decreased population trajectory over time: vertical and downward swimming patterns, swimming near the water surface, lethargic and erratic swimming, loss of schooling behavior, hyperactivity, seizures and convulsion (fish suffering from severe muscular contraction and tremor) and loss of buoyancy (Banaee 2011).
-
Larval zebrafish were exposed to chlorpyrifos, diazinon and parathion over the first five days of development to examine survival, AChE activity, and behavior. At non-lethal concentrations, chlorpyrifos was more effective than diazinon and parathion in producing
-
AChE inhibition. At higher concentrations of diazinon and parathion, lethality occurs before they can produce the degree of AChE inhibition observed with chlorpyrifos at 300 nM. Motility at 6 dpf was examined using 300 nM, a concentration that does not cause mortality, as a standard dose and tracking behavior for 2 minutes. At 300 nM, a concentration that does not affect survival, only chlorpyrifos significantly affected motility, reducing locomotor activity by 35% (Yen 2011).
Birds
-
White-crowned sparrows exposed to imidacloprid and chlorpyrifos during spring migration and exposed to low and high doses exhibited declines in fat stores and body mass for those exposed to imidacloprid, and failed orientation for both those exposed to imidacloprid and those exposed to chlorpyrifos. This that wild birds who consume insecticide treated seeds could be in impaired condition to migrate, have delayed migration, or improper direction, resulting in increased mortality or loss of breeding opportunities (Eng 2017).
Mammals
-
A review of studies from captive and wild birds and mammals exposed to acute doses of OP and carbamate pesticides found acute effects thermoregulation (hypothermia), food consumption (anorexia, altered forging behavior), and reproduction (altered hormone levels, reduction in clutch and litter size, and alterations in behavior) (Grue 1997).

Uncertainties and inconsistencies:
-
In bluegill and largemouth bass, the principal mode of exposure was unclear. The relative uptake from pesticide-treated insects versus direct uptake from water was not quantifiable, although the data suggest that fish more readily metabolize insecticides introduced via diet than via oral exposure (Macek 1972).
-
Fish appeared to be more sensitive to exposure at a higher water temperature (Macek 1972).

Quantitative understanding:
-
Theoretical lethal concentration (ppb) was calculated dependent on average pond depth (m) and application rate (lb/A) of active ingredient (Macek 1972).
-
The use of exposure units (exposure concentration X exposure duration) is discussed as a tool for determining the effects of organophosphate pesticides on the environment (Jarvinen et al., 1983).
-
Magnitude and disruption of the changes in orientation may be due to differences in detoxification rate, strength of nAChr binding, reversibility of inhibition, and other compound-specific mechanisms of action (Eng 2017).

Taxonomic applicability:
-
Fish and aquatic invertebrates exposed to OP insecticides showing high AChE inhibition as compared to fish from untreated ponds, did not recover normal AChE activity for 28 days following exposure (Macek 1972).
-
Birds exposed to OP pesticides display behavioral changes (Eng 2017).
-
OP toxicity in birds and mammals is determined by multiple factors. Varying sensitivity within taxa is related to chemical affinity for binding with brain AChE, ability of hepatic and brain tissue to metabolize these compounds and activate latent inhibitors, and the affinity of parent compounds and their metabolites for nontarget esterases (Grue 1997).

References:
-
Banaee,M., Sureda, A. Mirvaghefi, A.R. and K. Ahmadi. 2011. Effects of Diazinon on Biochemical Parameters of Blood in Rainbow Trout (Oncorhynchus mykiss). Pestic. Biochem. Physiol. 99(1): 1-6.
-
Calisi, A., Lionetto, M.G., Schettino, T. 2011. Biomarker response in the earthworm Lumbricus terrestris exposed to chemical pollutants. Science of the Total Environment. 409, 4456-4464.
-
Eng, M.L., Stutchbury, B.J.M. & Morrissey, C.A. 2017. Imidacloprid and chlorpyrifos insecticides impair migratory ability in a seed-eating songbird. Sci Rep 7, 15176.
-
Grue, C.E., Gibert, P.L., Seeley, M.E. 1997. Neurophysiological and Behavioral Changes in Non-Target Wildlife Exposed to Organophosphate and Carbamate Pesticides: Thermoregulation, Food Consumption, and Reproduction. Amer. Zool., 37:369-388.
-
Jarvinen AW, Nordling BR, Henry ME. 1983. Chronic toxicity of dursban (chlorpyrifos) to the fathead minnow (Pimephales promelas) and the resultant acetylcholinesterase inhibition. Ecotoxicol Environ Saf 7:423–434.
-
Khalil,F., I.J. Kang, S. Undap, R. Tasmin, X. Qiu, Y. Shimasaki, and Y. Oshima. 2013. Alterations in Social Behavior of Japanese Medaka (Oryzias latipes) in Response to Sublethal Chlorpyrifos Exposure. Chemosphere. 92(1): 125-130.
-
Macek, K.J., Walsh, D.F., Hogan, J.W., Holz, D.D. 1972. Toxicity of the Insecticide Dursban to Fish and Aquatic Invertebrates in Ponds. Trans. Am. Fish. Soc., 101(3): 420-427.
-
Pant, R., Katiyar, S.K. 1983. Effect of malathion and acetylcholine on the developing larvae of Philosamia ricini (Lepidoptera: Saturniidae). J. Biosci. 5(1), 89-95.
-
Yen,J., S. Donerly, E.D. Levin, and E.A. Linney. 2011. Differential Acetylcholinesterase Inhibition of Chlorpyrifos, Diazinon and Parathion in Larval Zebrafish. Neurotoxicol. Teratol. 33(6): 735-741.